Organism: Homo sapiens

Regulation collected from pathway and interaction resources:
1. FLT4 (Vascular endothelial growth factor receptor 3) acts on [this gene product] [CellCall, CellPhoneDB, DIP, HINT, HPMR, HPRD, PhosphoPoint, Wang; PMID 8700872, 12810700, 23878260, 12881528, 16530705]
2. KDR (Vascular endothelial growth factor receptor 2) acts on [this gene product] [CellCall, CellPhoneDB, DIP, HINT, HPRD, IntAct, Lit-BM-17, PhosphoPoint; PMID 20145116, 12810700, 11332691]
3. NRP2 (Neuropilin-2) activates [this gene product] [ELM, SIGNOR; PMID 25752543, 16816121]
4. TLX1 (T-cell leukemia homeobox protein 1) acts on [this gene product] [SPIKE; PMID 15944191]
5. Signalling regulators without a cited paper, each activates [this gene product]: EPAS1, ETS1, FOS, HIF1A, HPSE, JUN, MYC, NFKB1, NRG1, PCSK7, PSIP1, PTGS2, RELA, STAT1, STAT3, TNF [Wang]
6. Signalling regulators without a cited paper, each inhibits [this gene product]: NKX3-1 [Wang]
7. NKX3-1 (Homeobox protein Nkx-3.1) represses transcription of [this gene product] [ExTRI, GEREDB, GOA; PMID 18974119, 23836514]
8. AR (Androgen receptor) regulates transcription of [this gene product] [HTRIdb; PMID 20610535]
9. CTNNB1 (Catenin beta-1) induces transcription of [this gene product] [TFactS; PMID 12154096]
10. HDAC1 (Histone deacetylase 1) represses transcription of [this gene product] [GOA; PMID 18974119]
11. RUNX2 (Runt-related transcription factor 2) induces transcription of [this gene product] [SIGNOR, TRRUST, DoRothEA confidence D; PMID 22641097]
12. SIX1 (Homeobox protein SIX1) induces transcription of [this gene product] [TRRUST, DoRothEA confidence D; PMID 22466647]
13. Transcription factors without a cited paper, each regulates transcription of [this gene product]: NFKB1 [KEGG, RegNetwork, TRED, DoRothEA confidence A]; STAT1 [KEGG, PAZAR, DoRothEA confidence A]
14. hsa-miR-101-3p targets the mRNA of [this gene product] [miRTarBase; PMID 26299768, 26460960]
15. hsa-miR-27b targets the mRNA of [this gene product] [miRTarBase; PMID 23593282, 26460960]
16. hsa-miR-128a targets the mRNA of [this gene product] [miRTarBase; PMID 26460960]
17. hsa-miR-335 targets the mRNA of [this gene product] [miRTarBase; PMID 33968662]
18. hsa-miR-513a-5p targets the mRNA of [this gene product] [miRTarBase; PMID 36617735]
19. Small molecules without a cited paper, each acts on [this gene product]: 216239, 216326, 5329102 [CancerDrugsDB]
20. Binding partners, no direction known: [this gene product] [BioGRID, HINT, HPRD; PMID 9233800, 20145116]

Intercellular roles and location: extracellular, intracellular, ligand, secreted
SIGNOR pathways: VEGF Signaling

Target: VEGFC
Identifier: P49767
Protein name: Vascular endothelial growth factor C